alginate o-acetyltransferase AlgI (algI, PA3548)

Organism: Pseudomonas aeruginosa PAO1
Location: Cytoplasmic Membrane
General function: alginic acid biosynthetic process, response to stimulus, alginic acid acetylation